Pathway: dTMP biosynthesis via salvage pathway
Organism: Shigella boydii serotype 4 (strain Sb227)

Class: Pyrimidine metabolism

Sub-pathway: dTMP from thymine
Step 1 of 2: Thymidine phosphorylase, gene deoA (SBO_4444), UniProt Q31SV7, EC 2.4.2.4
  thymidine + phosphate = 2-deoxy-alpha-D-ribose 1-phosphate + thymine [RHEA:16037]
  Evidence for the pathway: by sequence model
